Organism: Pseudomonas aeruginosa PAO1
Location: Outer Membrane Vesicle
General function: biofilm formation, polysaccharide transport, single-species biofilm formation, single-species biofilm formation, extracellular polysaccharide biosynthetic process
Specific function: polysaccharide transmembrane transporter activity

Protein: PslD PslD (pslD, PA2234)